Organism: Homo sapiens

Regulation collected from pathway and interaction resources:
1. CUL3 (Cullin-3) activates [this gene product] [HINT, HuRI, InnateDB, IntAct, SIGNOR; PMID 28963344, 33961781, 34591642, 21145461, 32296183, 19782033]
2. SP1 (Transcription factor Sp1) activates [this gene product] [SPIKE; PMID 19154347]
3. TFAP2A (Transcription factor AP-2-alpha) induces transcription of [this gene product] [ExTRI, HTRI, HTRIdb, DoRothEA confidence D; PMID 19115315, 19154347]
4. AR (Androgen receptor) regulates transcription of [this gene product] [HTRIdb; PMID 20610535]
5. SP1 (Transcription factor Sp1) induces transcription of [this gene product] [ExTRI, GEREDB, HTRI, HTRIdb, DoRothEA confidence D; PMID 19154347]
6. Binding partners, no direction known: [this gene product] [HINT, HuRI; PMID 28963344]; KCTD13 [HINT, HuRI, IntAct; PMID 19615732, 33961781, 32296183]; RHOB [InnateDB, SPIKE; PMID 19637314]; TNFAIP1 [HINT, HuRI, IntAct, Lit-BM-17; PMID 22810651, 33961781, 32296183, 26186194]

Intercellular roles and location: intracellular

Target: KCTD10
Identifier: Q9H3F6
Protein name: BTB/POZ domain-containing adapter for CUL3-mediated RhoA degradation protein 3